ACO1: innate immunity interactions
Curated in InnateDB. Organism: Homo sapiens.

- ACO1 interacts with POLR2F (transcriptional regulation; ACO1 dna). chromatin immunoprecipitation assay, lymphocyte, Burkitt lymphoma cell line, PMID 23994473